GlcNAc-tunicaminyl-uracil (cpd35485) in ModelSEED biochemistry

formula C23H37N4O15, charge 1, mass 609.563; SMILES CC(=O)N[C@H]1[C@@H](O[C@@H]2O[C@H](CC(O)[C@H]3O[C@@H](n4ccc(=O)[nH]c4=O)[C@H](O)[C@@H]3O)[C@H](O)[C@H](O)[C@H]2[NH3+])O[C@H](CO)[C@@H](O)[C@@H]1O; InChIKey IEOHIIKLCPXBPO-KVBMOJSRSA-O

Synonyms: N-acetyl-D-glucosaminyl-tunicaminyl-uracil

MetaCyc CPD-19366

Formed in:
- H2O + GlcNAc-N-acetyl-tunicaminyl-uracil <=> Acetate + GlcNAc-tunicaminyl-uracil (rxn42034, EC 3.5.1.M4)
Consumed in:
- Acyl-[acyl-carrier protein] + GlcNAc-tunicaminyl-uracil <=> H+ + ACP + Tunicamycin (rxn43759, EC 2.3.1.M33)